an oligomycin (cpd43526) in ModelSEED biochemistry

MetaCyc CPD-11926

Formed in:
- H2O [inside] + ATP [inside] + an oligomycin [inside] => ADP [inside] + Phosphate [inside] + H+ [inside] + an oligomycin [outside] (rxn58499)